Pathway figure: Various roles of p53 in ferroptosis
Paper: Regulatory pathways and drugs associated with ferroptosis in tumors. Dan Wang, et al. Cell Death Dis. 2022 Jun;13(6):544. PMC9187756, F4
Text mining of the figure suggests these Homo sapiens genes: PTGS2, ALOX15, SLC7A1, ALOX12, ACSL4, SLC7A11, CDKN1A, DPP4, NOX1
Text mining of the figure suggests these Mus musculus genes: Ptgs2, Alox15, Slc7a1, Alox12, Acsl4, Slc7a11, Cdkn1a, Dpp4, Nox1

Caption: a P53 can further promote the upregulation of ALOX15 by promoting the expression of GLS2, PTGS2, and STAT1, and ultimately promote ferroptosis, or p53 can indirectly activate the function of ALOX12 by inhibiting the transcription of SLC7A11, leading to ALOX12-dependent ferroptosis after ROS stress, this pathway mediated by ALOX12 and independent of ACSL4, promotes the peroxidation of polyunsaturated fatty acid-containing phospholipids (PUFA-PLS). b P53 can also inhibit the generation of cellular lipid-reactive oxygen species by competitively binding to DPP4 with NOX1; at the same time, the P53-DPP4 complex promotes the expression of SLC7A11 and CDKN1A to inhibit ferroptosis.
